Rv1760 (Putative diacyglycerol O-acyltransferase Rv1760, P9WKB9), Mycobacterium tuberculosis H37Rv
============================================================

Lipid metabolism enzyme curated in SwissLipids (SLP:000001150). Curated reactions: 1.

- di-(9Z)-octadecenoylglycerol + (9Z)-octadecenoyl-CoA => CoA + 1,2,3-tri-(9Z-octadecenoyl)-sn-glycerol [RHEA:45781]